RHEA:13521: D-lactate dehydrogenase (cytochrome)

Enzyme classification: EC 1.1.2.4, D-lactate dehydrogenase (cytochrome)
Equation: (R)-lactate + 2 Fe(III)-[cytochrome c] = 2 Fe(II)-[cytochrome c] + pyruvate + 2 H(+)
Left side:
- (R)-lactate: CHEBI:16004; formula C3H5O3, charge -1; SMILES C[C@@H](O)C(=O)[O-]
- 2 x Fe(III)-[cytochrome c]: GENERIC:14399; reactive part Fe(3+) (CHEBI:29034)
Right side:
- 2 x Fe(II)-[cytochrome c]: GENERIC:10350; reactive part Fe(2+) (CHEBI:29033)
- 2 x H(+) [hydron]: CHEBI:15378; formula H, charge 1; SMILES [H+]
- pyruvate: CHEBI:15361; formula C3H3O3, charge -1; SMILES CC(=O)C(=O)[O-]
Reaction SMILES (left to right): C[C@@H](O)C(=O)[O-].[Fe+3].[Fe+3]>>[Fe+2].[Fe+2].CC(=O)C(=O)[O-].[H+].[H+]
Status: approved, chemically balanced.
Gene Ontology function: GO:0004458 D-lactate dehydrogenase (cytochrome) activity
Cross-references: MetaCyc D-LACTATE-DEHYDROGENASE-CYTOCHROME-RXN; KEGG R00197
Specific form of: (R)-lactate + A = pyruvate + AH2 (RHEA:15089)

Enzymes curated in Swiss-Prot (6 proteins, 4 organisms):
- Arabidopsis thaliana (Mouse-ear cress): DLD, D-lactate dehydrogenase [cytochrome], mitochondrial (Q94AX4; experimental; PMID:14966218, PMID:19586914)
- Saccharomyces cerevisiae (strain ATCC 204508 / S288c) (Baker's yeast): DLD1, D-lactate dehydrogenase [cytochrome] 1, mitochondrial (P32891; experimental; PMID:8492799); DLD3, D-2-hydroxyglutarate--pyruvate transhydrogenase DLD3 (P39976); DLD2, D-2-hydroxyglutarate--pyruvate transhydrogenase DLD2 (P46681)
- Kluyveromyces lactis (strain ATCC 8585 / CBS 2359 / DSM 70799 / NBRC 1267 / NRRL Y-1140 / WM37) (Yeast) (Candida sphaerica): DLD1, D-lactate dehydrogenase [cytochrome], mitochondrial (Q12627)
- Schizosaccharomyces pombe (strain 972 / ATCC 24843) (Fission yeast): SPBC713.03, Putative D-lactate dehydrogenase C713.03, mitochondrial (Q9C1X2)

Literature: PMID:13729965, PMID:13901630, PMID:13950255
